Source: MetaCyc pathway diagram

Processes:
1. putrescine + NADPH + O2 => NADP+ + H2O + N-hydroxyputrescine
   catalysed by: PubA; AlcA
2. succinyl-CoA + N-hydroxyputrescine => coenzyme A + N-hydroxy-N-succinyl-putrescine
   catalysed by: AlcB; PubB
3. H+ + O2 + N-hydroxy-N-succinyl-putrescine + NADPH => NADP+ + 3-[4-amino-3-hydroxybutyl]-hydroxy-carbamoyl-propanoate + H2O
   catalysed by: AlcE
4. 2 3-[4-amino-3-hydroxybutyl]-hydroxy-carbamoyl-propanoate + ATP => diphosphate + H+ + AMP + pre-alcaligin
   catalysed by: AlcC
5. pre-alcaligin + ATP => alcaligin + H+ + AMP + diphosphate
   catalysed by: AlcC

This is the pathway alcaligin biosynthesis

Identifier: PWY-6379
